Target: RIPK1+RIPK3
Organism: Homo sapiens
Identifier: complex of Q13546_Q9Y572

Regulation collected from pathway and interaction resources:
1. Signalling regulators without a cited paper, each inhibits RIPK1+RIPK3: CASP8 [KEGG-MEDICUS]
2. Signalling regulators without a cited paper, each activates RIPK1+RIPK3: CYLD, FADD, SQSTM1, TNFRSF10A, TNFRSF10B [KEGG-MEDICUS]
3. Transcription factors without a cited paper, each induces transcription of RIPK1+RIPK3: IRF9+STAT1, IRF9+STAT2, IRF9+STAT3, IRF9+STAT4, IRF9+STAT5A, IRF9+STAT6 [KEGG-MEDICUS]

Intercellular roles and location: intracellular, receptor